asperlin biosynthetic gene cluster (FunBGCs FBGC00302)

Organism: Aspergillus nidulans FGSC A4
Core enzymes: HR-PKS

Genes, in cluster order
- alnI (ANIA_11200; XP_050468312.1): hypothetical protein AlnI
- alnH (ANIA_11192; XP_682491.2): cytochrome P450 monooxygenase AlnH
- alnR (ANIA_09221; XP_682490.1): transcription factor AlnR
- alnG (ANIA_09221; XP_682490.1): epoxide hydrolase AlnG
- alnF (ANIA_09220; XP_682489.1): acetyltransferase AlnF
- alnE (ANIA_09219; XP_682488.1): major facilitator superfamily transporter AlnE
- alnD (ANIA_09218; XP_682487.1): cytochrome P450 monooxygenase AlnD
- alnC (ANIA_11198; XP_050468313.1): cytochrome b5-like reductase AlnC
- alnB (ANIA_11199; XP_050468314.1): hydrolase AlnB
- alnA (ANIA_11191; XP_682486.2): polyketide synthase AlnA

References: PMID 30339758, doi:10.1021/acschembio.8b00679